dichloridobis(3-imino-2-methoxyflavanone)ruthenium(II)
Homo sapiens, Comparative Toxicogenomics Database, MeSH C555407

Dichloridobis(3-imino-2-methoxyflavanone)ruthenium(II) results in increased activity of protein:
- CASP8 (PMID 21334279)
